Organism: Homo sapiens

Regulation collected from pathway and interaction resources:
- PCBD1 (Pterin-4-alpha-carbinolamine dehydratase) activates [this gene product] [HINT, HuRI, IntAct, SIGNOR, SPIKE; PMID 33961781, 20211142, 32296183, 24204001, 1465414, 18418350, 8444860]
- HIF1A (Hypoxia-inducible factor 1-alpha) regulates transcription of [this gene product] [HTRIdb; PMID 19828020]
- ONECUT1 (Hepatocyte nuclear factor 6) induces transcription of [this gene product] [ExTRI, KEGG; PMID 11934848]
- RBPJ (Recombining binding protein suppressor of hairless) induces transcription of [this gene product] [TFactS; PMID 15226394]
- Transcription factors without a cited paper, each regulates transcription of [this gene product]: POU2F1 [JASPAR, RegNetwork, TRED, DoRothEA confidence C]
- Binding partners, no direction known: CREBBP [HPRD, SPIKE; PMID 15509593]; HNF1A [HINT, HPRD, SPIKE, Wang; PMID 10484768, 2044952, 33961781]

Intercellular roles and location: intracellular

Target: HNF1B
Identifier: P35680
Protein name: Hepatocyte nuclear factor 1-beta